Major metabolic fates of glucose in highly proliferative cells
Activated lymphocytes as a metabolic model for carcinogenesis. Andrew N Macintyre, et al. Cancer Metab. 2013;1:5-5. PMC3834493, F1

Major metabolic fates of glucose in highly proliferative cells. Glucose is taken into the cell by GLUT family transporters and then phosphorylated by hexokinases, trapping it within the cell as glucose-6-phosphate (G6P). G6P can be catabolized via glycolysis or used as a carbon donor for the synthesis of riboses via the pentose phosphate pathway (PPP). Catabolized G6P generates pyruvate plus small quantities of ATP, with much of the resultant pyruvate being converted to lactate by lactate dehydrogenase and then secreted through mono-carboxylic transporters (MCT). The remaining pyruvate is converted to acetyl-CoenzymeA (acetyl-CoA) by pyruvate dehydrogenase and used either as fuel for ATP production via the tri-carboxylic acid (TCA) cycle and oxidative phosphorylation or converted to fatty acids to generate structural lipids. At various points during glycolysis and the TCA cycle reaction intermediates can be removed to provide carbon for amino acid biosynthesis (not shown).

Candidate Homo sapiens genes, from OCR of the figure and alias matching: SLC2A1, HK1, GCK, HK2, HK3, WDTC1, ATP8A2, DECR1
